Pathway figure: Transcriptomic and Biochemical Analysis Reveal Integrative Pathways Between Carbon and Nitrogen Metabolism in Guzmania monostachia (Bromeliaceae) Under Drought
Paper: Transcriptomic and Biochemical Analysis Reveal Integrative Pathways Between Carbon and Nitrogen Metabolism in Guzmania monostachia (Bromeliaceae) Under Drought. Ana Zangirolame Gonçalves, et al. Front Plant Sci. 2021;12:715289. PMC8531410, F6
Possible Homo sapiens genes, matched automatically to the figure's text: PCK1, PCK2

Caption: A simplified schematic showing our hypothesis about nitrogen metabolism and its interaction with carbon metabolism in a water stress-induced CAM-idling bromeliad, G. monostachia, submitted to urea nutrition. Urea is taken up at the leaf basal part and after its hydrolysis generates NH4+ and CO2. At the green leaf part and mainly in the apex portion during the night, the CO2 may be assimilated through the crassulacean acid metabolism (CAM) pathway. Urea nutrition associated with water stress positively stimulated PEPC1 and ALMT9 gene expressions and PEPC1 activity, resulting in a higher nocturnal vacuolar acidity. NH4+, in turn, mainly after entering a cell of the apical leaf region may be assimilated during the light–dark period in the cytosol mediated by the enzyme GS1 forming glutamine (Gln). Therefore, glutamine and glutamate (Glu) biosynthesis may occur in separate compartments. The mitochondria may supply the carbon skeleton for Fd-GOGAT functioning. The key C-compound, 2-oxoglutarate (2-OG), may derive from sugar respiration reactions. In this pathway, citrate is used to generate the isocitrate required for 2-OG synthesis, allowing the net Glu production in the chloroplast and then other amino acid formation. Abbreviations for enzymes: PEPC1, phosphoenolpyruvate carboxylase 1; PPCK, phosphoenolpyruvate carboxylase kinase; NAD-MDH, NAD-malate dehydrogenase; PEPCK, phosphoenolpyruvate carboxykinase; Rubisco, ribulose-1,5-bisphosphate carboxylase/oxygenase; GS1, glutamine synthetase 1; Fd-GOGAT, glutamine-2-oxoglutarate aminotransferase; and NADP-ICDH, NADP-isocitrate dehydrogenase. Abbreviations for transporters: ALMT9, tonoplast aluminum-activated malate transporter 9; DUR3, urea transporter; AMT3.1, ammonium transporter; TIP2.1, tonoplast intrinsic protein; PIP1.2, plasma membrane intrinsic protein; AA, amino acid.
